Reaction: O2 + 1,2,3-Trihydroxybenzene <-> (Z)-5-Oxohex-2-enedioate (SABIO-RK)
KEGG Reaction: R03246
MetaNetX Reaction: MNXR148067

Homo sapiens: pyrogallol 1,2-oxygenase (EC 1.13.11.35), APP (P05067). Source: Catechol oxidase-like oxidation chemistry of the 1-20 and 1-16 fragments of Alzheimer`s disease-related beta -amyloid peptide: Their structure-activity correlation and the fate of hydrogen peroxide (PMID 15699049).
  - O2 + 1,2,3-Trihydroxybenzene => (Z)-5-Oxohex-2-enedioate; rate law Hill Cooperativity; pH 7, 25 °C; Hill coefficient(1,2,3-Trihydroxybenzene) 2.09, concentration(1,2,3-Trihydroxybenzene) 0.0001 to 0.005 M, kcat 0.00731 s^-1, concentration(unknown compound) 7.5e-06 M
  - O2 + 1,2,3-Trihydroxybenzene => (Z)-5-Oxohex-2-enedioate; pH 7, 25 °C; concentration(unknown compound) 7.5e-06 M, Kd(1,2,3-Trihydroxybenzene) 0.002 M, kcat 0.0065 s^-1, concentration(1,2,3-Trihydroxybenzene) 0.0001 to 0.005 M, rate const. 1.06e-05 s^-1